Organism: Homo sapiens

Regulation collected from pathway and interaction resources:
1. E2F4 (Transcription factor E2F4) regulates transcription of [this gene product] [HTRIdb; PMID 17531812]

Intercellular roles and location: cell surface, extracellular, plasma membrane, plasma membrane transmembrane, receptor, transmembrane

Target: OR1L8
Identifier: Q8NGR8
Protein name: Olfactory receptor 1L8